MNXR147864: Aliphatic amide hydro-lyase

Reaction: an aliphatic primary amide (MNXM6172) = R-CN (MNXM728774) + H2O (WATER)
Not balanced or not checked.
Compounds:
- an aliphatic primary amide (MNXM6172; chebi:65285), CH2NO*, charge 0, SMILES [*]C(N)=O
- R-CN (MNXM728774; seedM:cpd00542), CN*, charge 0, SMILES [*]C#N
- H2O (WATER; mnx:WATER), H2O, charge 0, SMILES [H]O[H]
EC numbers: 4.2.1.84 (nitrile hydratase)

The same reaction in each source database:
- ModelSEED rxn06257 (Aliphatic amide hydro-lyase; R02826): Aliphatic amide = H2O + R-CN
